One subsystem of Capuani2015 - Human Core Catabolic Network (BioModels MODEL1506170000), a genome-scale metabolic model of Homo sapiens: 1 reaction.

- 8 Acetyl-CoA + 23 ATP + 14 Nicotinamide adenine dinucleotide phosphate - reduced + 17 H2O -> Hexadecanoate (n-C16:0) + 8 Coenzyme A + 14 Nicotinamide adenine dinucleotide phosphate + 23 ADP + 23 Phosphate + 10 H+ in the model. citrate shuttle, no gene assigned.

Subsystem: Fatty Acid Metabolism